Plasmanylethanolamine desaturase (gene PEDS1, UniProt A5PLL7, HMDBP14622); also called Plasmanylethanolamine desaturase 1, Transmembrane protein 189

Organism: Homo sapiens
EC: 1.14.19.77
Specific function: Plasmanylethanolamine desaturase involved in plasmalogen biogenesis in the endoplasmic reticulum membrane (PubMed:31604315, PubMed:32209662). Plasmalogens are glycerophospholipids with a hydrocarbon chain linked by a vinyl ether bond at the glycerol sn-1 position, and are involved in antioxidative and signaling mechanisms (PubMed:31604315).
Domains: TMEM189_B_dmain (PF10520)

Pathways:
Ether lipid metabolism (map00565); fatty acid metabolism

Associated metabolites:
Vinyl ether

Gene Ontology:
Biological process: ether lipid biosynthetic process; fatty acid metabolic process
Cellular component: integral to membrane; endoplasmic reticulum; endoplasmic reticulum membrane
Molecular function: plasmanylethanolamine desaturase activity; oxidoreductase activity

References:
PMID 14702039, PMID 15489334, PMID 11780052, PMID 11280764, PMID 21269460, PMID 11076860, PMID 31604315, PMID 32209662